Organism: Rhizobium rhizogenes (strain K84 / ATCC BAA-868) (Agrobacterium radiobacter)

Sub-pathway: L-isoleucine from 2-oxobutanoate
Step 2 of 4: Ketol-acid reductoisomerase (NADP(+)), gene ilvC (Arad_2866), UniProt B9JGH5, EC 1.1.1.86
  (2R)-2,3-dihydroxy-3-methylbutanoate + NADP(+) = (2S)-2-acetolactate + NADPH + H(+) [RHEA:22068]
  (2R,3R)-2,3-dihydroxy-3-methylpentanoate + NADP(+) = (S)-2-ethyl-2-hydroxy-3-oxobutanoate + NADPH + H(+) [RHEA:13493]
  Cofactors: Mg(2+)
  Function: Involved in the biosynthesis of branched-chain amino acids (BCAA). Catalyzes an alkyl-migration followed by a ketol-acid reduction of (S)-2-acetolactate (S2AL) to yield (R)-2,3-dihydroxy-isovalerate. In the isomerase reaction, S2AL is rearranged via a Mg-dependent methyl migration to produce 3-hydroxy-3-methyl-2-ketobutyrate (HMKB). In the reductase reaction, this 2-ketoacid undergoes a metal-dependent reduction by NADPH to yield (R)-2,3-dihydroxy-isovalerate.
  Evidence for the pathway: by sequence model
Step 3 of 4: Dihydroxy-acid dehydratase, gene ilvD (Arad_2022), UniProt B9JDW2, EC 4.2.1.9
  (2R)-2,3-dihydroxy-3-methylbutanoate => 3-methyl-2-oxobutanoate + H2O [RHEA:24809]
  (2R,3R)-2,3-dihydroxy-3-methylpentanoate => (S)-3-methyl-2-oxopentanoate + H2O [RHEA:27694]
  Cofactors: [2Fe-2S] cluster, Mg(2+)
  Function: Functions in the biosynthesis of branched-chain amino acids. Catalyzes the dehydration of (2R,3R)-2,3-dihydroxy-3-methylpentanoate (2,3-dihydroxy-3-methylvalerate) into 2-oxo-3-methylpentanoate (2-oxo-3-methylvalerate) and of (2R)-2,3-dihydroxy-3-methylbutanoate (2,3-dihydroxyisovalerate) into 2-oxo-3-methylbutanoate (2-oxoisovalerate), the penultimate precursor to L-isoleucine and L-valine, respectively.
  Evidence for the pathway: by sequence model

Pathway: L-isoleucine biosynthesis (amino-acid biosynthesis) in Rhizobium rhizogenes (strain K84 / ATCC BAA-868) (Agrobacterium radiobacter).
